Tmem55a, transmembrane protein 55A (Macaca mulatta)

Lipid-related gene in the LIPID MAPS Proteome Database (LMP013476). Gene ID 362490. UniProt Q4V888.

Synonyms: RGD1306225;
Alternate names: type 2 phosphatidylinositol 4,5-bisphosphate 4-phosphatase; ptdIns-4,5-P2 4-Ptase II; type 2 PtdIns-4,5-P2 4-Ptase; type II phosphatidylinositol 4,5-bisphosphate 4-phosphatase;
Map Location: 5q13
EC Number: 3.1.3.78